# cis-1,2-Dihydroxy-1,2-dihydro-8-carboxynaphthalene
KEGG compound C14092

## Properties
Formula: C11H10O4
Exact mass: 206.0579
Mol weight: 206.19

## Reactions
1-Naphthoic acid + Oxygen + NADH + H+ <=> cis-1,2-Dihydroxy-1,2-dihydro-8-carboxynaphthalene + NAD+ (R06919, EC 1.14.12.-)
cis-1,2-Dihydroxy-1,2-dihydro-8-carboxynaphthalene <=> 1,2-Dihydroxy-8-carboxynaphthalene (R06920, EC 1.1.-.-)

## Pathways
Naphthalene degradation (map00626)
Microbial metabolism in diverse environments (map01120)

## Cross-references
CAS: 162794-84-5
PubChem: 854328
NIKKAJI: J2.787.857A
